Curated chemical-gene interactions, Comparative Toxicogenomics Database
Organism: Homo sapiens

The compound results in decreased activity of protein:
- CDK2 (PMID 22242153)
- XIAP (PMID 16322690)

The compound results in increased secretion of protein:
- INS (PMID 22242153)

The compound results in decreased expression of mRNA:
- XIAP (PMID 16322690)

The compound results in decreased expression of protein:
- XIAP (PMID 16322690)

Interactions in context:
- the compound inhibits the reaction [SNCA protein results in increased activity of CASP3 protein] (PMID 24989254)
- the compound inhibits the reaction [SNCA protein results in increased activity of CASP7 protein] (PMID 24989254)
- the compound promotes the reaction [Glucose results in increased secretion of INS protein] (PMID 22242153)
- the compound inhibits the reaction [SNCA protein results in decreased abundance of Adenosine Triphosphate] (PMID 24989254)

Compound: GW8510 (MeSH C500810)
